# Indibulin (USAN/INN)
KEGG drug D10013

Properties:
- Formula: C22H16ClN3O2
- Exact mass: 389.0931
- Mol weight: 389.83

Efficacy:
- Antineoplastic, Tubulin polymerization inhibitor

Classification:
- Target-based classification of drugs > Not elsewhere classified > Cellular process > Cytoskeleton > TUBB

Cross-references:
- CAS: 204205-90-3
- PubChem: 135626734
- LigandBox: D10013
